# ytaG

Organism: Bacillus subtilis 168
Source: DBTBS 4.1

Genes
Genes Synonyms Direction Genome position Function COG ID
ytaG
- 2969962..2970555

 

Operon evidence: Genome analysis; downstream genes are on the opposite strand
Reference: Lapidus A, et al. (1997), Genbank AF008220

Promoters

No Data

Terminator

Terminator sequence Absolute position Position from stop codon Free energy [kcal/mol] Downstream of
AAAAACACCGTTCATATTGAACGGTGTTTTTTGGCCATTAA
     >>>>>>>>>   <<<<<<<<<
2970892..2970912
-950..-930
-15.1
ytaG
